Pathway: pyridoxal 5'-phosphate salvage
Organism: Shigella sonnei (strain Ss046)

Class: Cofactor metabolism

Sub-pathway: pyridoxal 5'-phosphate from pyridoxal
Step 1 of 1: Pyridoxine/pyridoxal/pyridoxamine kinase, gene pdxK (SSON_2508), UniProt Q3YZC3, EC 2.7.1.35
  pyridoxal + ATP = pyridoxal 5'-phosphate + ADP + H(+) [RHEA:10224]
  pyridoxine + ATP = pyridoxine 5'-phosphate + ADP + H(+) [RHEA:25108]
  pyridoxamine + ATP = pyridoxamine 5'-phosphate + ADP + H(+) [RHEA:25104]
  Cofactors: Mg(2+)
  Evidence for the pathway: by sequence model
Step 1 of 1: Pyridoxal kinase PdxY, gene pdxY (SSON_1520), UniProt Q3Z1Z2, EC 2.7.1.35
  pyridoxal + ATP = pyridoxal 5'-phosphate + ADP + H(+) [RHEA:10224]
  Cofactors: Mg(2+)
  Evidence for the pathway: by sequence model

Sub-pathway: pyridoxamine 5'-phosphate from pyridoxamine
Step 1 of 1: Pyridoxine/pyridoxal/pyridoxamine kinase, gene pdxK (SSON_2508), UniProt Q3YZC3, EC 2.7.1.35
  pyridoxal + ATP = pyridoxal 5'-phosphate + ADP + H(+) [RHEA:10224]
  pyridoxine + ATP = pyridoxine 5'-phosphate + ADP + H(+) [RHEA:25108]
  pyridoxamine + ATP = pyridoxamine 5'-phosphate + ADP + H(+) [RHEA:25104]
  Cofactors: Mg(2+)
  Function: B6-vitamer kinase involved in the salvage pathway of pyridoxal 5'-phosphate (PLP). Catalyzes the phosphorylation of pyridoxine (PN), pyridoxal (PL), and pyridoxamine (PM), forming their respective 5'-phosphorylated esters, i.e. PNP, PLP and PMP.
  Evidence for the pathway: by sequence model

Sub-pathway: pyridoxal 5'-phosphate from pyridoxamine 5'-phosphate
Step 1 of 1: Pyridoxine/pyridoxamine 5'-phosphate oxidase, gene pdxH (SSON_1518), UniProt Q3Z1Z4, EC 1.4.3.5
  pyridoxamine 5'-phosphate + O2 + H2O = pyridoxal 5'-phosphate + H2O2 + NH4(+) [RHEA:15817]
  pyridoxine 5'-phosphate + O2 = pyridoxal 5'-phosphate + H2O2 [RHEA:15149]
  Cofactors: FMN
  Evidence for the pathway: by sequence model

Sub-pathway: pyridoxine 5'-phosphate from pyridoxine
Step 1 of 1: Pyridoxine/pyridoxal/pyridoxamine kinase, gene pdxK (SSON_2508), UniProt Q3YZC3, EC 2.7.1.35
  pyridoxal + ATP = pyridoxal 5'-phosphate + ADP + H(+) [RHEA:10224]
  pyridoxine + ATP = pyridoxine 5'-phosphate + ADP + H(+) [RHEA:25108]
  pyridoxamine + ATP = pyridoxamine 5'-phosphate + ADP + H(+) [RHEA:25104]
  Cofactors: Mg(2+)
  Function: B6-vitamer kinase involved in the salvage pathway of pyridoxal 5'-phosphate (PLP). Catalyzes the phosphorylation of pyridoxine (PN), pyridoxal (PL), and pyridoxamine (PM), forming their respective 5'-phosphorylated esters, i.e. PNP, PLP and PMP.
  Evidence for the pathway: by sequence model

Sub-pathway: pyridoxal 5'-phosphate from pyridoxine 5'-phosphate
Step 1 of 1: Pyridoxine/pyridoxamine 5'-phosphate oxidase, gene pdxH (SSON_1518), UniProt Q3Z1Z4, EC 1.4.3.5
  pyridoxamine 5'-phosphate + O2 + H2O = pyridoxal 5'-phosphate + H2O2 + NH4(+) [RHEA:15817]
  pyridoxine 5'-phosphate + O2 = pyridoxal 5'-phosphate + H2O2 [RHEA:15149]
  Cofactors: FMN
  Function: Catalyzes the oxidation of either pyridoxine 5'-phosphate (PNP) or pyridoxamine 5'-phosphate (PMP) into pyridoxal 5'-phosphate (PLP).
  Evidence for the pathway: by sequence model
